Organism: Trichormus variabilis (strain ATCC 29413 / PCC 7937) (Anabaena variabilis)

Sub-pathway: riboflavin from 2-hydroxy-3-oxobutyl phosphate and 5-amino-6-(D-ribitylamino)uracil
Step 1 of 2: 6,7-dimethyl-8-ribityllumazine synthase, gene ribH (Ava_1704), UniProt Q3MCG0, EC 2.5.1.78
  (2S)-2-hydroxy-3-oxobutyl phosphate + 5-amino-6-(D-ribitylamino)uracil = 6,7-dimethyl-8-(1-D-ribityl)lumazine + phosphate + 2 H2O + H(+) [RHEA:26152]
  Evidence for the pathway: by sequence model

Pathway: riboflavin biosynthesis (cofactor biosynthesis) in Trichormus variabilis (strain ATCC 29413 / PCC 7937) (Anabaena variabilis).
